An enzyme

## Reaction
- N-formyl-L-aspartate + H2O = formate + L-aspartate

## Reactions in KEGG
- N-Formyl-L-aspartate + H2O <=> Formate + L-Aspartate (R00526)

## Substrates
- N-formyl-L-aspartate; H2O

## Products
- formate; L-aspartate

## Pathways
- Histidine metabolism (map00340)
- Glyoxylate and dicarboxylate metabolism (map00630)
- Metabolic pathways (map01100)

Name of this enzyme: formylaspartate deformylase
EC 3.5.1.8
Class: Hydrolases > Acting on carbon-nitrogen bonds, other than peptide bonds > In linear amides
Systematic name: N-formyl-L-aspartate amidohydrolase
Also called: formylaspartic formylase (formylase I, formylase II)

## History
- EC 3.5.1.8 created 1961

## References
- OHMURA E and HAYAISHI O. Enzymatic conversion of formylaspartic acid to aspartic acid. J Biol Chem 227:181-90 (1957) PMID:13449063
